Relations of Homo sapiens GPN2 in Comparative Toxicogenomics Database, through Pathway Commons

GPN2 is affected by Arsenic [PMID 25304211]; N(alpha)-methyl-L-tryptophan [PMID 31054353]; acrylamide [PMID 32763439]; aflatoxin B1 [PMID 27153756]; aristolochic acid A [PMID 33212167]; benzo[a]pyrene diol epoxide I [PMID 20382639]; cisplatin [PMID 27392435]; doxorubicin [PMID 29803840]; methyl methanesulfonate [PMID 23649840]; temozolomide [PMID 31758290]; valproic acid [PMID 23179753, 29154799].